Chang2011_MetabolicNetworkReconstruction_ChlamydomonasReinhardtii (BioModels MODEL1106200000): Drug metabolism - cytochrome P450
Organism: Chlamydomonas reinhardtii
11 reactions and 6 genes.

1. citalopram demethylase
   Citalopram + O2 -> Demethylcitalopram + Formate + H+  (cytosol)
   Genes: CRv4_Au5.s7.g14253.t1 or CRv4_Au5.s7.g14520.t1 or CRv4_Au5.s7.g14521.t1

2. demethylcitalopram demethylase
   Demethylcitalopram + O2 -> Didemethylcitalopram + Formate + H+  (cytosol)
   Genes: CRv4_Au5.s7.g14253.t1 or CRv4_Au5.s7.g14520.t1 or CRv4_Au5.s7.g14521.t1

3. didemethylcitalopram:oxygen oxidoreductase (deaminating), EC 1.4.3.4
   Didemethylcitalopram + H2O + O2 -> Citalopram aldehyde + Hydrogen peroxide + Ammonium  (cytosol)
   Genes: CRv4_Au5.s9.g15260.t1

4. citalopram aldehyde:oxygen oxidoreductase, EC 1.2.3.1
   Citalopram aldehyde + H2O + O2 -> Citalopram propionic acid + H+ + Hydrogen peroxide  (cytosol)
   Genes: CRv4_Au5.s18.g7940.t1

5. demethylcitalopram:oxygen oxidoreductase (deaminating), EC 1.4.3.4
   Demethylcitalopram + H2O + O2 -> Citalopram aldehyde + Hydrogen peroxide + Methylamine  (cytosol)
   Genes: CRv4_Au5.s9.g15260.t1

6. citalopram monooxygenase
   Citalopram + NADH + O2 -> Citalopram N-oxide + H2O + NAD+  (cytosol)
   Genes: CRv4_Au5.s7.g14253.t1 or CRv4_Au5.s7.g14520.t1 or CRv4_Au5.s7.g14521.t1

7. citalopram:oxygen oxidoreductase (deaminating)
   Citalopram + H2O + O2 -> Citalopram aldehyde + dimethylamine + Hydrogen peroxide  (cytosol)
   Genes: CRv4_Au5.s9.g15260.t1

8. lidocaine amidohydrolase, EC 3.1.1.1
   H2O + Lidocaine -> 2,6-Dimethylaniline + N,N-Diethylglycine + H+  (extra-organism)
   Genes: CRv4_Au5.s3.g10440.t1

9. lidocaine demethylase
   Lidocaine + 2 O2 -> 2 Formate + 2 H+ + Monoethylglycinexylidide  (cytosol)
   Genes: CRv4_Au5.s7.g14253.t1 or CRv4_Au5.s7.g14520.t1 or CRv4_Au5.s7.g14521.t1

10. lidocaine monooxygenase, EC 1.14.13.-, 1.14.14.1
   H+ + Lidocaine + NADPH + O2 -> 3-Hydroxylidocaine + H2O + NADP+  (cytosol)
   Genes: CRv4_Au5.s7.g14253.t1 or CRv4_Au5.s7.g14520.t1 or CRv4_Au5.s7.g14521.t1

11. monoethylglycinexylidide amidohydrolase, EC 3.1.1.1
   H2O + Monoethylglycinexylidide -> 2,6-Dimethylaniline + N-Ethylglycine + H+  (extra-organism)
   Genes: CRv4_Au5.s3.g10440.t1